MNXR96818: Cob II yrinate a c diamide reductase

Reaction: FMNH2 (MNXM1107623) + 2 Cob-II-yrinate-a-c-diamide (MNXM148164) = FMN (MNXM1364147) + 2 Cob-I-yrinate-a-c-diamide (MNXM147452)
Not balanced or not checked.
Compounds:
- FMNH2 (MNXM1107623; chebi:57618), C17H21N4O9P, charge -2, SMILES CC1=C(C)C=C2C(=C1)NC1=C(NC(=O)NC1=O)N2C[C@H](O)[C@H](O)[C@H](O)COP(=O)([O-])[O-]
- Cob-II-yrinate-a-c-diamide (MNXM148164; biggM:cob2nda)
- FMN (MNXM1364147; chebi:17621), C17H21N4O9P, charge 0, SMILES CC1=C(C)C=C2C(=C1)N=C1C(=O)NC(=O)N=C1N2C[C@H](O)[C@H](O)[C@H](O)COP(=O)(O)O
- Cob-I-yrinate-a-c-diamide (MNXM147452; biggM:cob1nda)

The same reaction in each source database:
- BiGG COB2NDARED (Cob II yrinate a c diamide reductase): FMN C17H19N4O9P + 2 H+ + 2 Cob-I-yrinate-a-c-diamide = Reduced FMN + 2 Cob-II-yrinate-a-c-diamide
